Relations of Homo sapiens fatty acid in HumanCyc, through Pathway Commons
These relations were computed from reaction records, so a cited paper may support only one of the underlying steps.

fatty acid is produced from 1-acyl-sn-glycerol; 3-sn-phosphatidyl-L-serine; N-acylphosphatidylethanolamine; beta-D-glucosyl-N-acylsphingosine; ceramide; phosphatidylethanolamine; steroid ester.